Curated chemical-gene interactions, Comparative Toxicogenomics Database (part 12 of 19)
Organism: Rattus norvegicus

- [the compound Chloride results in increased abundance of the compound] which results in increased expression of ZDHHC22 mRNA (PMID 39012411)
- [the compound Chloride results in increased abundance of the compound] which results in decreased expression of ZDHHC6 mRNA (PMID 39012411)
- [the compound Chloride results in increased abundance of the compound] which results in decreased expression of ZFHX4 mRNA (PMID 39012411)
- [the compound Chloride results in increased abundance of the compound] which results in decreased expression of ZFP157 mRNA (PMID 39012411)
- [the compound Chloride results in increased abundance of the compound] which results in increased expression of ZFP280B mRNA (PMID 39012411)
- [the compound Chloride results in increased abundance of the compound] which results in decreased expression of ZFP354C mRNA (PMID 39012411)
- [the compound Chloride results in increased abundance of the compound] which results in decreased expression of ZFP445 mRNA (PMID 39012411)
- [the compound Chloride results in increased abundance of the compound] which results in decreased expression of ZFP532 mRNA (PMID 39012411)
- [the compound Chloride results in increased abundance of the compound] which results in decreased expression of ZFP775 mRNA (PMID 39012411)
- [the compound Chloride results in increased abundance of the compound] which results in decreased expression of ZFP865 mRNA (PMID 39012411)
- [the compound Chloride results in increased abundance of the compound] which results in decreased expression of ZFP870 mRNA (PMID 39012411)
- [the compound Chloride results in increased abundance of the compound] which results in decreased expression of ZFP94 mRNA (PMID 39012411)
- [the compound Chloride results in increased abundance of the compound] which results in decreased expression of ZMYND10 mRNA (PMID 39012411)
- [the compound Chloride results in increased abundance of the compound] which results in increased expression of ZNRF4 mRNA (PMID 39012411)
- [the compound Chloride results in increased abundance of the compound] which results in decreased expression of ZPBP2 mRNA (PMID 39012411)

Effects on cell and tissue processes:
- [the compound Chloride results in increased abundance of the compound] which results in increased acid phosphatase activity, in Plasma (PMID 26089033)
- Grape Seed Proanthocyanidins inhibits the reaction [[the compound Chloride results in increased abundance of the compound] which results in increased acid phosphatase activity], in Plasma (PMID 26089033)
- [the compound Chloride results in increased abundance of the compound] which results in decreased actin filament polymerization, in Leydig Cells, Cell Line, Tumor (PMID 35121256)
- CORO1A protein affects the reaction [[the compound Chloride results in increased abundance of the compound] which results in decreased actin filament polymerization], in Leydig Cells, Cell Line, Tumor (PMID 35121256)
- [the compound Chloride results in increased abundance of the compound] which results in decreased adipose tissue development, in Adipose Tissue, White (PMID 33280922)
- [the compound Chloride results in increased abundance of the compound] which results in decreased alkaline phosphatase activity, in Plasma (PMID 26089033)
- [the compound Chloride results in increased abundance of the compound] which results in increased alkaline phosphatase activity, in Serum (PMID 31639282, 36718047)
- the compound results in increased alkaline phosphatase activity, in Serum (PMID 34673407, 38238535)
- dendropanoxide inhibits the reaction [[the compound Chloride results in increased abundance of the compound] which results in increased alkaline phosphatase activity], in Serum (PMID 36718047)
- Fatty Acids, Omega-3 inhibits the reaction [[[nickel chloride results in increased abundance of Nickel] co-treated with [the compound Chloride results in increased abundance of the compound]] results in increased alkaline phosphatase activity], in Serum (PMID 31639282)
- Grape Seed Proanthocyanidins inhibits the reaction [[the compound Chloride results in increased abundance of the compound] which results in decreased alkaline phosphatase activity], in Plasma (PMID 26089033)
- morin inhibits the reaction [the compound results in increased alkaline phosphatase activity], in Serum (PMID 38238535)
- [[nickel chloride results in increased abundance of Nickel] co-treated with [the compound Chloride results in increased abundance of the compound]] results in increased alkaline phosphatase activity, in Serum (PMID 31639282)
- Silymarin inhibits the reaction [[the compound Chloride results in increased abundance of the compound] which results in increased alkaline phosphatase activity], in Serum (PMID 36718047)
- [Chlorpyrifos co-treated with the compound] affects amino acid biosynthetic process, in Liver (PMID 28433638)
- [the compound Chloride results in increased abundance of the compound] which results in decreased amylase activity, in Pancreas (PMID 38712533)
- [the compound Chloride results in increased abundance of the compound] which results in increased apoptotic body, in Granulosa Cells (PMID 33652105)
- Berberine inhibits the reaction [[the compound co-treated with Aluminum co-treated with Fluorides] results in increased apoptotic chromosome condensation], in CA1 Region, Hippocampal, Neurons (PMID 29170048)
- [the compound Chloride results in increased abundance of the compound] which results in increased apoptotic chromosome condensation, in Hippocampus (PMID 35489423)
- [the compound Chloride results in increased abundance of the compound] which results in increased apoptotic chromosome condensation, in Brain, Hippocampus, Dentate Gyrus (PMID 38595292)
- [the compound co-treated with Aluminum co-treated with Fluorides] results in increased apoptotic chromosome condensation, in CA1 Region, Hippocampal, Neurons (PMID 29170048)
- the compound results in increased apoptotic chromosome condensation, in Liver (PMID 34673407)
- the compound results in increased apoptotic DNA fragmentation, in Kidney Tubules, Proximal, Cell Line, Transformed (PMID 25388156)
- 1,2-bis(2-aminophenoxy)ethane N,N,N',N'-tetraacetic acid acetoxymethyl ester inhibits the reaction [the compound results in increased apoptotic process], in Cerebral Cortex, Neurons, Cells, Cultured (PMID 23741317)
- 1,2-bis(2-aminophenoxy)ethane N,N,N',N'-tetraacetic acid acetoxymethyl ester inhibits the reaction [the compound results in increased apoptotic process], in Skull, Osteoblasts (PMID 24144892)
- 4-phenylbutyric acid inhibits the reaction [[the compound Chloride results in increased abundance of the compound] which results in increased apoptotic process], in Liver, Cell Line, Transformed (PMID 38001299)
- Acetylcysteine inhibits the reaction [the compound results in increased apoptotic process], in Liver (PMID 33740178)
- AKT activator SC79 inhibits the reaction [gamma-glutamylcysteine inhibits the reaction [[the compound Chloride results in increased abundance of the compound] which results in increased apoptotic process]], in PC12 Cells (PMID 34767868)
- Anisomycin inhibits the reaction [gamma-glutamylcysteine inhibits the reaction [[the compound Chloride results in increased abundance of the compound] which results in increased apoptotic process]], in PC12 Cells (PMID 34767868)
- [[bafilomycin A inhibits the reaction [the compound results in decreased expression of SQSTM1 protein]] which results in decreased autophagy] which results in increased apoptotic process, in Kidney Tubules, Proximal, Cell Line (PMID 27658547)
- [[bafilomycin A promotes the reaction [the compound results in increased cleavage of PARP1 protein]] which results in decreased autophagy] which results in increased apoptotic process, in Kidney Tubules, Proximal, Cell Line (PMID 27658547)
- [[bafilomycin A promotes the reaction [the compound results in increased expression of DDIT3 protein]] which results in decreased autophagy] which results in increased apoptotic process, in Kidney Tubules, Proximal, Cell Line (PMID 27658547)
- benzyloxycarbonyl-isoleucyl-glutamyl-threonyl-aspartic acid fluoromethyl ketone inhibits the reaction [the compound results in increased apoptotic process], in PC12 Cells (PMID 29891925)
- benzyloxycarbonyl-isoleucyl-glutamyl-threonyl-aspartic acid fluoromethyl ketone inhibits the reaction [the compound results in increased apoptotic process], in Cerebral Cortex, Neurons, Cells, Cultured (PMID 29891925)
- benzyloxycarbonyl-valyl-alanyl-aspartic acid analog inhibits the reaction [the compound results in increased apoptotic process], in Cerebral Cortex, Neurons, Cells, Cultured (PMID 23741317)
- benzyloxycarbonyl-valyl-alanyl-aspartic acid analog inhibits the reaction [the compound results in increased apoptotic process], in Osteoblasts, Cells, Cultured (PMID 25643798)
- benzyloxycarbonyl-valyl-alanyl-aspartic acid analog inhibits the reaction [the compound results in increased apoptotic process], in Adrenal Medulla, Cell Line, Tumor (PMID 23880342)
- the compound analog results in increased apoptotic process, in Kidney Medulla (PMID 23650964)
- the compound analog results in increased apoptotic process, in Kidney Cortex (PMID 23650964)
- [the compound Chloride results in increased abundance of the compound] which affects apoptotic process, in Granulosa Cells (PMID 39119833)
- [the compound Chloride results in increased abundance of the compound] which results in increased apoptotic process, in Fetus, Osteoblasts, Cells, Cultured (PMID 32599263)
- [the compound Chloride results in increased abundance of the compound] which results in increased apoptotic process, in Liver (PMID 36718047, 38712533)
- [the compound Chloride results in increased abundance of the compound] which results in increased apoptotic process, in Fetus, Skull, Osteoblasts, Cells, Cultured (PMID 33031904)
- [the compound Chloride results in increased abundance of the compound] which results in increased apoptotic process, in Granulosa Cells (PMID 33652105)
- [the compound Chloride results in increased abundance of the compound] which results in increased apoptotic process, in PC12 Cells (PMID 34558789, 34767868)
- [the compound Chloride results in increased abundance of the compound] which results in increased apoptotic process, in Liver, Cell Line, Transformed (PMID 38001299)
- [the compound Chloride results in increased abundance of the compound] which results in increased apoptotic process, in Testis, Germ Cells (PMID 38841432)
- the compound results in increased apoptotic process, in Liver (PMID 17897638, 33740178)
- the compound results in increased apoptotic process, in Testis (PMID 20137407)
- the compound results in increased apoptotic process, in Kidney Tubules, Proximal, Cells (PMID 24212999)
- the compound results in increased apoptotic process, in Cerebral Cortex, Neurons, Cells, Cultured (PMID 23741317, 29891925)
- the compound results in increased apoptotic process, in Kidney (PMID 25388156, 36052148, 39197519)
- the compound results in increased apoptotic process, in Osteoblasts, Cells, Cultured (PMID 25643798)
- the compound results in increased apoptotic process, in Adrenal Medulla, Cell Line, Tumor (PMID 23880342)
- the compound results in increased apoptotic process, in Liver, Fibroblasts, Cell Line (PMID 23577223)
- the compound results in increased apoptotic process, in Skull, Osteoblasts (PMID 24144892)
- the compound results in increased apoptotic process, in Kidney, Cell Line (PMID 32697411)
- the compound results in increased apoptotic process, in Kidney, Epithelial Cells, Cell Line (PMID 33857584)
- the compound results in increased apoptotic process, in PC12 Cells (PMID 29891925)
- the compound results in increased apoptotic process, in Hepatocytes (PMID 35714484)
- the compound results in increased apoptotic process, in Parotid Gland, Acinar Cells (PMID 39522715)
- [the compound results in increased cleavage of CASP3 protein] which results in increased apoptotic process, in Kidney Tubules, Proximal, Cell Line (PMID 27658547)
- [the compound results in increased cleavage of CASP7 protein] which results in increased apoptotic process, in Kidney Tubules, Proximal, Cell Line (PMID 27658547)
- [the compound results in increased cleavage of PARP1 protein] which results in increased apoptotic process, in Kidney Tubules, Proximal, Cell Line (PMID 27658547)
- [the compound results in increased expression of DDIT3 protein] which results in increased apoptotic process, in Kidney Tubules, Proximal, Cell Line (PMID 27658547)
- [the compound results in increased expression of H2AX protein] which results in increased apoptotic process, in Kidney Tubules, Proximal, Cell Line (PMID 27658547)
- [the compound results in increased phosphorylation of TP53 protein] which results in increased apoptotic process, in Kidney Tubules, Proximal, Cell Line (PMID 27658547)
- CASR protein affects the reaction [[the compound Chloride results in increased abundance of the compound] which results in increased apoptotic process], in Fetus, Osteoblasts, Cells, Cultured (PMID 32599263)
- [[Chloroquine inhibits the reaction [the compound results in decreased expression of SQSTM1 protein]] which results in decreased autophagy] which results in increased apoptotic process, in Kidney Tubules, Proximal, Cell Line (PMID 27658547)
- Chloroquine promotes the reaction [the compound results in increased apoptotic process], in Adrenal Medulla, Cell Line, Tumor (PMID 23880342)
- [[Chloroquine promotes the reaction [the compound results in increased cleavage of PARP1 protein]] which results in decreased autophagy] which results in increased apoptotic process, in Kidney Tubules, Proximal, Cell Line (PMID 27658547)
- [[Chloroquine promotes the reaction [the compound results in increased expression of DDIT3 protein]] which results in decreased autophagy] which results in increased apoptotic process, in Kidney Tubules, Proximal, Cell Line (PMID 27658547)
- Curcumin inhibits the reaction [[the compound Chloride results in increased abundance of the compound] which results in increased apoptotic process], in Testis, Germ Cells (PMID 38841432)
- dendropanoxide inhibits the reaction [[the compound Chloride results in increased abundance of the compound] which results in increased apoptotic process], in Liver (PMID 36718047)
- FASLG protein affects the reaction [the compound results in increased apoptotic process], in PC12 Cells (PMID 29891925)
- gamma-glutamylcysteine inhibits the reaction [[the compound Chloride results in increased abundance of the compound] which results in increased apoptotic process], in PC12 Cells (PMID 34767868)
- icariin inhibits the reaction [the compound results in increased apoptotic process], in Kidney (PMID 39197519)
- isoquercitrin inhibits the reaction [[the compound Chloride results in increased abundance of the compound] which results in increased apoptotic process], in Liver, Cell Line, Transformed (PMID 38001299)
- MIR122 mRNA promotes the reaction [the compound results in increased apoptotic process], in Kidney, Cell Line (PMID 32697411)
- MIR326 mRNA promotes the reaction [the compound results in increased apoptotic process], in Kidney, Cell Line (PMID 32697411)
- MIR34A mRNA affects the reaction [[the compound Chloride results in increased abundance of the compound] which results in increased apoptotic process], in PC12 Cells (PMID 34558789)
- MIR363 mRNA promotes the reaction [the compound results in increased apoptotic process], in Kidney, Epithelial Cells, Cell Line (PMID 33857584)
- pifithrin inhibits the reaction [[the compound Chloride results in increased abundance of the compound] which results in increased apoptotic process], in Fetus, Skull, Osteoblasts, Cells, Cultured (PMID 33031904)
- pyrazolanthrone inhibits the reaction [the compound results in increased apoptotic process], in Osteoblasts, Cells, Cultured (PMID 25643798)
- pyrazolanthrone inhibits the reaction [the compound results in increased apoptotic process], in Liver, Fibroblasts, Cell Line (PMID 23577223)
- Quercetin inhibits the reaction [the compound results in increased apoptotic process], in Hepatocytes (PMID 35714484)
- Quercetin inhibits the reaction [the compound results in increased apoptotic process], in Kidney (PMID 36052148)
- SB 203580 inhibits the reaction [the compound results in increased apoptotic process], in Osteoblasts, Cells, Cultured (PMID 25643798)
- SB 203580 inhibits the reaction [the compound results in increased apoptotic process], in Liver, Fibroblasts, Cell Line (PMID 23577223)
- Silymarin inhibits the reaction [[the compound Chloride results in increased abundance of the compound] which results in increased apoptotic process], in Liver (PMID 36718047)
- Sirolimus inhibits the reaction [the compound results in increased apoptotic process], in Adrenal Medulla, Cell Line, Tumor (PMID 23880342)
- TEMPOL-H inhibits the reaction [the compound results in increased apoptotic process], in Parotid Gland, Acinar Cells (PMID 39522715)
- U 0126 inhibits the reaction [the compound results in increased apoptotic process], in Osteoblasts, Cells, Cultured (PMID 25643798)
- U 0126 inhibits the reaction [the compound results in increased apoptotic process], in Liver, Fibroblasts, Cell Line (PMID 23577223)
- W 7 inhibits the reaction [the compound results in increased apoptotic process], in Skull, Osteoblasts (PMID 24144892)
- [Arsenic co-treated with the compound co-treated with Lead] results in decreased astrocyte development, in Cerebellum, Astrocytes (PMID 20829427)
- [Arsenic co-treated with the compound co-treated with Lead] results in decreased astrocyte development, in Cerebral Cortex, Astrocytes (PMID 20829427)
- the compound results in decreased ATP biosynthetic process, in Kidney Tubules, Proximal, Cell Line, Transformed (PMID 25388156)
- 3-methyladenine inhibits the reaction [Paclitaxel inhibits the reaction [[the compound affects ATP metabolic process] which results in decreased abundance of Adenosine Triphosphate]], in Cerebral Cortex, Neurons, Cells, Cultured (PMID 26582496)
- [cadmium acetate results in increased abundance of the compound] which affects ATP metabolic process, in Testis (PMID 33404196)
- [[cadmium acetate results in increased abundance of the compound] which affects ATP metabolic process] which results in decreased abundance of Adenosine Triphosphate, in Testis (PMID 33404196)
- the compound affects ATP metabolic process, in Kidney, Cell Line, Transformed, Mitochondria (PMID 39025289)
- the compound affects ATP metabolic process, in Cerebral Cortex, Neurons, Cells, Cultured (PMID 26582496)
- [the compound affects ATP metabolic process] which results in decreased abundance of Adenosine Triphosphate, in Kidney, Cell Line, Transformed, Mitochondria (PMID 39025289)
- [the compound affects ATP metabolic process] which results in decreased abundance of Adenosine Triphosphate, in Cerebral Cortex, Neurons, Cells, Cultured (PMID 26582496)
- [the compound Chloride results in increased abundance of the compound] which affects ATP metabolic process, in Fetus, Cerebral Cortex, Neurons, Cells, Cultured, Intracellular Space (PMID 36527706)
- [the compound Chloride results in increased abundance of the compound] which affects ATP metabolic process, in PC12 Cells, Intracellular Space (PMID 36527706)
- [[the compound Chloride results in increased abundance of the compound] which affects ATP metabolic process] which results in decreased abundance of Adenosine Triphosphate, in Fetus, Cerebral Cortex, Neurons, Cells, Cultured, Intracellular Space (PMID 36527706)
- [[the compound Chloride results in increased abundance of the compound] which affects ATP metabolic process] which results in decreased abundance of Adenosine Triphosphate, in PC12 Cells, Intracellular Space (PMID 36527706)
- the compound promotes the reaction [[Dietary Fats affects ATP metabolic process] which results in decreased abundance of Adenosine Triphosphate] (PMID 39142430)
- the compound promotes the reaction [[Palmitic Acid affects ATP metabolic process] which results in decreased abundance of Adenosine Triphosphate], in Liver, Cell Line, Transformed (PMID 39142430)
- MitoTEMPO inhibits the reaction [[the compound affects ATP metabolic process] which results in decreased abundance of Adenosine Triphosphate], in Kidney, Cell Line, Transformed, Mitochondria (PMID 39025289)
- Paclitaxel inhibits the reaction [[the compound affects ATP metabolic process] which results in decreased abundance of Adenosine Triphosphate], in Cerebral Cortex, Neurons, Cells, Cultured (PMID 26582496)
- puerarin inhibits the reaction [[[cadmium acetate results in increased abundance of the compound] which affects ATP metabolic process] which results in decreased abundance of Adenosine Triphosphate], in Testis (PMID 33404196)
- puerarin inhibits the reaction [[[the compound Chloride results in increased abundance of the compound] which affects ATP metabolic process] which results in decreased abundance of Adenosine Triphosphate], in Fetus, Cerebral Cortex, Neurons, Cells, Cultured, Intracellular Space (PMID 36527706)
- puerarin inhibits the reaction [[[the compound Chloride results in increased abundance of the compound] which affects ATP metabolic process] which results in decreased abundance of Adenosine Triphosphate], in PC12 Cells, Intracellular Space (PMID 36527706)
- SRT1720 inhibits the reaction [[[the compound Chloride results in increased abundance of the compound] which affects ATP metabolic process] which results in decreased abundance of Adenosine Triphosphate], in Fetus, Cerebral Cortex, Neurons, Cells, Cultured, Intracellular Space (PMID 36527706)
- SRT1720 inhibits the reaction [[[the compound Chloride results in increased abundance of the compound] which affects ATP metabolic process] which results in decreased abundance of Adenosine Triphosphate], in PC12 Cells, Intracellular Space (PMID 36527706)
- zinc protoporphyrin inhibits the reaction [[the compound affects ATP metabolic process] which results in decreased abundance of Adenosine Triphosphate], in Kidney, Cell Line, Transformed, Mitochondria (PMID 39025289)
- [the compound results in increased autophagy] which results in increased autophagosome, in Hepatocytes (PMID 34673407)
- the compound results in increased autophagosome assembly, in Adrenal Medulla, Cell Line, Tumor (PMID 23880342)
- the compound results in increased autophagosome assembly, in Skull, Osteoblasts, Cells, Cultured (PMID 32693121)
- MAP3K7 protein affects the reaction [the compound results in increased autophagosome assembly], in Skull, Osteoblasts, Cells, Cultured (PMID 32693121)
- [the compound Chloride results in increased abundance of the compound] which results in decreased autophagosome-lysosome fusion, in Kidney, Epithelial Cells, Cell Line, Lysosomes (PMID 34695510)
- NFE2L2 protein affects the reaction [[the compound Chloride results in increased abundance of the compound] which results in decreased autophagosome-lysosome fusion], in Kidney, Epithelial Cells, Cell Line, Lysosomes (PMID 34695510)
- [the compound Chloride results in increased abundance of the compound] which results in increased autophagosome organization, in Kidney, Epithelial Cells, Cell Line (PMID 34695510)
- NFE2L2 protein affects the reaction [[the compound Chloride results in increased abundance of the compound] which results in increased autophagosome organization], in Kidney, Epithelial Cells, Cell Line (PMID 34695510)
- Acetylcysteine inhibits the reaction [the compound results in increased autophagy], in Kidney Tubules, Proximal, Cell Line (PMID 27658547)
- [bafilomycin A inhibits the reaction [the compound results in decreased expression of SQSTM1 protein]] which results in decreased autophagy, in Kidney Tubules, Proximal, Cell Line (PMID 27658547)
- [bafilomycin A promotes the reaction [the compound results in increased cleavage of PARP1 protein]] which results in decreased autophagy, in Kidney Tubules, Proximal, Cell Line (PMID 27658547)
- [bafilomycin A promotes the reaction [the compound results in increased expression of DDIT3 protein]] which results in decreased autophagy, in Kidney Tubules, Proximal, Cell Line (PMID 27658547)
- the compound results in increased autophagy, in Cerebral Cortex, Neurons (PMID 25955216)
- the compound results in increased autophagy, in Kidney Tubules, Proximal, Cell Line (PMID 27658547)
- the compound results in increased autophagy, in Skull, Osteoblasts, Cells, Cultured (PMID 32693121)
- the compound results in increased autophagy, in Hepatocytes (PMID 34673407)
- [Chloroquine inhibits the reaction [the compound results in decreased expression of SQSTM1 protein]] which results in decreased autophagy, in Kidney Tubules, Proximal, Cell Line (PMID 27658547)
- Chloroquine inhibits the reaction [the compound results in increased autophagy], in Cerebral Cortex, Neurons (PMID 25955216)
- [Chloroquine promotes the reaction [the compound results in increased cleavage of PARP1 protein]] which results in decreased autophagy, in Kidney Tubules, Proximal, Cell Line (PMID 27658547)
- [Chloroquine promotes the reaction [the compound results in increased expression of DDIT3 protein]] which results in decreased autophagy, in Kidney Tubules, Proximal, Cell Line (PMID 27658547)
- HMOX1 protein affects the reaction [the compound results in increased autophagy], in Kidney Tubules, Proximal, Cell Line (PMID 27658547)
- rottlerin inhibits the reaction [the compound results in increased autophagy], in Kidney Tubules, Proximal, Cell Line (PMID 27658547)
- [Zinc co-treated with Copper co-treated with Manganese co-treated with Potassium Dichromate co-treated with Nickel co-treated with the compound co-treated with Lead co-treated with Mercury] affects bile acid metabolic process, in Liver (PMID 30090589)
- [[Zinc co-treated with Copper co-treated with Manganese co-treated with Potassium Dichromate co-treated with Nickel co-treated with the compound co-treated with Lead co-treated with Mercury] affects bile acid metabolic process] which results in increased abundance of Bile Acids and Salts, in Liver (PMID 30090589)
- the compound results in increased bone resorption, in Tibia (PMID 23954550)
- the compound results in increased bone resorption, in Lumbar Vertebrae (PMID 23954550)
- [the compound results in increased osteoclast differentiation] which results in increased bone resorption, in Tibia (PMID 23954550)
- [Arsenic co-treated with the compound co-treated with Lead] results in decreased brain development, in Brain (PMID 20829427)
- the compound affects calcium ion homeostasis, in Cerebral Cortex, Neurons, Cells, Cultured (PMID 23741317)
- [the compound Chloride results in increased abundance of the compound] which results in decreased catalase activity, in Testis (PMID 38841432)
- [[the compound Chloride results in increased abundance of the compound] which results in decreased catalase activity] which results in decreased activity of CAT protein, in Testis (PMID 32781062, 38841432)
- [[the compound Chloride results in increased abundance of the compound] which results in increased detection of oxidative stress] which results in decreased catalase activity, in Testis (PMID 32781062)
- [[[the compound Chloride results in increased abundance of the compound] which results in increased detection of oxidative stress] which results in decreased catalase activity] which results in decreased activity of CAT protein, in Testis (PMID 32781062)
- the compound results in decreased catalase activity, in Heart Ventricles (PMID 34237468)
- the compound results in decreased catalase activity, in Liver (PMID 35714484, 37886005, 38238535)
- the compound results in decreased catalase activity, in Brain (PMID 35316447)
- the compound results in decreased catalase activity, in Kidney (PMID 37224935)
- [the compound results in decreased catalase activity] which results in decreased activity of CAT protein, in Heart Ventricles (PMID 34237468)
- [the compound results in decreased catalase activity] which results in decreased activity of CAT protein, in Liver (PMID 35714484, 37886005, 38238535)
- [the compound results in decreased catalase activity] which results in decreased activity of CAT protein, in Brain (PMID 35316447)
- [the compound results in decreased catalase activity] which results in decreased activity of CAT protein, in Kidney (PMID 37224935)
- [the compound results in increased detection of oxidative stress] which results in decreased catalase activity, in Kidney (PMID 37224935)
- [[the compound results in increased detection of oxidative stress] which results in decreased catalase activity] which results in decreased activity of CAT protein, in Kidney (PMID 37224935)
- carvacrol inhibits the reaction [[the compound results in decreased catalase activity] which results in decreased activity of CAT protein], in Brain (PMID 35316447)
- chrysin inhibits the reaction [[the compound results in decreased catalase activity] which results in decreased activity of CAT protein], in Kidney (PMID 37224935)
- chrysin inhibits the reaction [[[the compound results in increased detection of oxidative stress] which results in decreased catalase activity] which results in decreased activity of CAT protein], in Kidney (PMID 37224935)

Compound: Cadmium (MeSH D002104)
